Ortholog: ataxin-2
KEGG ortholog K23625
Symbol: ATXN2

## Pathways
- Circadian rhythm - fly (map04711)
- Amyotrophic lateral sclerosis (map05014)
- Spinocerebellar ataxia (map05017)
- Pathways of neurodegeneration - multiple diseases (map05022)

## Diseases
- Spinocerebellar ataxia (SCA) (H00063)

## Functional classification
- KEGG Orthology (KO) > Brite Hierarchies > Protein families: genetic information processing > Messenger RNA biogenesis
- Messenger RNA biogenesis > Eukaryotic type > mRNA surveillance and transport factors > mRNA cycle factors > Common to processing body (P body) and stress granule

## Genes in model organisms
- Homo sapiens (human): ATXN2L, ATXN2
- Mus musculus (house mouse): Atxn2, Atxn2l
- Drosophila melanogaster (fruit fly): Atx2
- Rattus norvegicus (rat): Atxn2, Atxn2l
- Danio rerio (zebrafish): atxn2l, atxn2

## Cross-references
- GO: 0005154

## References
- Pulst SM et al. Moderate expansion of a normally biallelic trinucleotide repeat in spinocerebellar ataxia type 2. Nat Genet 14:269-76 (1996) PMID:8896555
